Regulog: RbsR - Staphylococcaceae
Species: Staphylococcaceae
Database: RegPrecise 3
Biological process: Ribose utilization
Effector: Ribose
Regulator family: LacI
Regulator type: Transcription factor
Regulation mode: repressor
Genomes: Staphylococcus aureus subsp. aureus N315 (3 genes); Staphylococcus carnosus subsp. carnosus TM300 (3 genes)
Most common sites: TTGGTAAAACGTTTTACTAA, TTAGTAAAACGTTTTACTAA

Regulated gene orthologs, most conserved first:
- rbsU (Putative ribose uptake protein RbsU, GRP transporter family (TC 2.A.7.5)): 2 of 2 genomes (SA0260, Sca_2421)
- rbsD (D-ribose pyranase (D-ribose mutarotase) (EC 5.5.1.n1)): 2 of 2 genomes (SA0259, Sca_2420)
- rbsK (Ribokinase (EC 2.7.1.15)): 2 of 2 genomes (SA0258, Sca_2419)
